MNXR133061: tyrosinase

Reaction: Quercetin o-quinone (MNXM168962) + H2O (WATER) = quercetin (MNXM620) + O2 (MNXM735438)
Not balanced or not checked.
Compounds:
- Quercetin o-quinone (MNXM168962; sabiorkM:20980)
- H2O (WATER; mnx:WATER), H2O, charge 0, SMILES [H]O[H]
- quercetin (MNXM620; chebi:57694), C15H9O7, charge -1, SMILES O=C1C(O)=C(C2=CC(O)=C(O)C=C2)OC2=C1C(O)=CC([O-])=C2
- O2 (MNXM735438; chebi:15379), O2, charge 0, SMILES O=O
EC numbers: 1.14.18.1 (tyrosinase)

The same reaction in each source database:
- SABIO-RK 6927: O2 + Quercetin = H2O + Quercetin o-quinone
